Reaction: Na(+) (MNXM27) [side 1] + L-serine (MNXM737787) [side 1] + L-phenylalanine (MNXM741664) [side 2] = Na(+) (MNXM27) [side 2] + L-serine (MNXM737787) [side 2] + L-phenylalanine (MNXM741664) [side 1]
Mass and charge balanced. Transport between compartments.

The same reaction in each source database:
- BiGG: Sodium [cytosol] + L-Serine [cytosol] + L-Phenylalanine [extracellular] = L-Phenylalanine [cytosol] + Sodium [extracellular] + L-Serine [extracellular]
- VMH: Sodium [extracellular] + L-serine [extracellular] + L-phenylalanine [cytosol] => Sodium [cytosol] + L-serine [cytosol] + L-phenylalanine [extracellular]

Names: Y+LAT2 Utilized transport

Source identifiers: BiGG r1722, VMH r1722
MetaNetX MNXR105652
